MSN2 (SGD:S000004640)
GO-CAM causal activity model. Organism: Saccharomyces cerevisiae S288C.

Annotated activities:
- MSN2 has DNA-binding transcription factor activity, RNA polymerase II-specific; input SPS100 [direct assay: PMID 23435728]
- MSN2 has DNA-binding transcription factor activity, RNA polymerase II-specific; input PHM8 [direct assay: PMID 23435728]
- MSN2 has DNA-binding transcription factor activity, RNA polymerase II-specific; input SIP18 [direct assay: PMID 23435728]
- MSN2 has DNA-binding transcription factor activity, RNA polymerase II-specific [direct assay: PMID 8650168]
- MSN2 has DNA-binding transcription factor activity, RNA polymerase II-specific; input RTN2 [direct assay: PMID 23435728]
- MSN2 has cis-regulatory region sequence-specific DNA binding [direct assay: PMID 8321194]
- MSN2 acts in positive regulation of transcription by RNA polymerase II (part of cellular response to heat; input PNS1) [genetic interaction: PMID 20398213]
- MSN2 acts in positive regulation of transcription by RNA polymerase II (part of cellular response to nitrosative stress) [genetic interaction: PMID 16710843]
- MSN2 acts in positive regulation of transcription by RNA polymerase II (part of cellular response to heat; input ALD3) [genetic interaction: PMID 20398213]
- MSN2 acts in positive regulation of transcription by RNA polymerase II (part of cellular hypotonic response) [genetic interaction: PMID 17914901]
- MSN2 acts in positive regulation of transcription by RNA polymerase II (input AYR1) [genetic interaction: PMID 27637775]
- MSN2 acts in regulation of transcription by RNA polymerase II (part of cellular response to caloric restriction) [genetic interaction: PMID 17914901]
- MSN2 acts in positive regulation of transcription by RNA polymerase II (part of cellular response to acidic pH) [genetic interaction: PMID 11179418]
- MSN2 acts in positive regulation of transcription by RNA polymerase II (part of cellular response to hydrogen peroxide) [genetic interaction: PMID 10652100]
- MSN2 acts in positive regulation of transcription by RNA polymerase II (part of cellular response to ethanol) [genetic interaction: PMID 8641288]
- MSN2 acts in positive regulation of transcription by RNA polymerase II (input AMS1) [genetic interaction: PMID 26947009]
- MSN2 acts in positive regulation of transcription by RNA polymerase II (part of cellular response to zinc ion starvation) [genetic interaction: PMID 19702872]
- MSN2 acts in positive regulation of transcription by RNA polymerase II (part of cellular response to freezing) [genetic interaction: PMID 17150183]
- MSN2 acts in positive regulation of transcription by RNA polymerase II (part of cellular response to heat) [mutant phenotype: PMID 11102521]
- MSN2 acts in positive regulation of transcription by RNA polymerase II (part of cellular response to arsenic-containing substance) [genetic interaction: PMID 10652100]
- MSN2 acts in positive regulation of transcription by RNA polymerase II (part of cellular response to glucose starvation) [genetic interaction: PMID 26947009, PMID 8641288]
- MSN2 acts in positive regulation of transcription by RNA polymerase II (part of cellular response to nitrogen starvation; input AMS1) [genetic interaction: PMID 26947009]
- MSN2 acts in positive regulation of transcription by RNA polymerase II (part of cellular response to salt) [genetic interaction: PMID 10652100]
- MSN2 acts in positive regulation of transcription by RNA polymerase II (part of cellular response to alkaline pH) [genetic interaction: PMID 21749328]
- MSN2 acts in positive regulation of transcription by RNA polymerase II (part of cellular response to heat; input CTT1) [genetic interaction: PMID 20398213]
- MSN2 acts in positive regulation of transcription by RNA polymerase II (part of cellular response to hydrostatic pressure) [genetic interaction: PMID 17055490]
- MSN2 acts in positive regulation of transcription by RNA polymerase II (part of cellular response to heat; input TPS1) [genetic interaction: PMID 20398213]
- MSN2 acts in positive regulation of transcription by RNA polymerase II (part of cellular response to cold) [genetic interaction: PMID 15053871]
- MSN2 acts in positive regulation of transcription by RNA polymerase II (part of cellular response to amino acid starvation) [genetic interaction: PMID 17914901]
- MSN2 acts in chromatin remodeling [genetic interaction: PMID 18070923]
- MSN2 has zinc ion binding [automatically integrated combinatorial: PMID 30358795]
Other statements:
- MSN2 (located in cytoplasm) [high throughput direct assay: PMID 22842922]
- MSN2 (located in cytosol) [direct assay: PMID 9472026]
- MSN2 (located in nucleus) [direct assay: PMID 9472026]